enabled by YOR365C Scer
GO-CAM causal activity model. Organism: Saccharomyces cerevisiae S288C.
Gene products: YOR365C

Activities:
1. activity of YOR365C [GO_REF:0000015]
   occurs in: cellular_component [GO_REF:0000015]
   part of: sphingolipid biosynthetic process [PMID 27462707]